Reaction class: C1b-C2a:C1c-*:O1a-O0
KEGG reaction class RC00421 (atom-type changes at the reaction centre, the different atoms and the matched atoms)

## Substrate-product pairs
Formaldehyde / Erythrulose 1-phosphate
Formaldehyde / D-arabino-Hex-3-ulose 6-phosphate

## Reactions
Erythrulose 1-phosphate <=> Glycerone phosphate + Formaldehyde (R01014)
D-Ribulose 5-phosphate + Formaldehyde <=> D-arabino-Hex-3-ulose 6-phosphate (R05338)

## Pathways
Methane metabolism (rn00680)
Metabolic pathways (rn01100)
Microbial metabolism in diverse environments (rn01120)

## Orthologs
3-hexulose-6-phosphate synthase [EC:4.1.2.43] (K08093)
bifunctional enzyme Fae/Hps [EC:4.2.1.147 4.1.2.43] (K13812)
3-hexulose-6-phosphate synthase / 6-phospho-3-hexuloisomerase [EC:4.1.2.43 5.3.1.27] (K13831)
